FOXK1 (forkhead box K1)
Signalling relations curated in SPIKE. Organism: Homo sapiens.

- Interacts with: YWHAB (IP) [PMID 17353931]